Pathway figure: Activation of JUN in fibroblasts promotes pro-fibrotic programme and modulates protective immunity
Paper: Activation of JUN in fibroblasts promotes pro-fibrotic programme and modulates protective immunity. Lu Cui, et al. Nat Commun. 2020;11:2795. PMC7270081, F7

Caption: Left: In fibrotic lung, we find persistent myofibroblast activation in fibrotic plaques and JUN upregulation. JUN expression in fibrosis-associated fibroblasts (FAFs) appears to directly control the promoters and enhancers of CD47 and CD274 (PD-L1). The direct consequence is increased expression of these immune-checkpoint proteins in fibroblasts and dormant macrophages which do not phagocytose, but continue to release chronic inflammatory cytokines. JUN also directly regulates IL-6 at the chromatin level. The increased expression and secretion of this potent cytokine leads to a suppressive adaptive immune response-chiefly T-cell exhaustion and upregulation of regulatory T cells. Right: Disrupting the suppression of the innate and adaptive immunity with CD47 and PD-L1 inhibitors as well as the proinflammatory IL-6 cytokine pathway stimulated phagocytic removal of pro-fibrotic fibroblasts and T-cell activation leading to clearance of the fibrosis in the lung.
